Increase in reactive oxygen species leading to growth inhibition via oxidative DNA damage and cell death
Adverse outcome pathway 325, AOP-Wiki. Short name: ROS leading to growth inhibition via oxidative DNA damage and cell death
OECD status: Under Development

Abstract:
This Adverse Outcome Pathway (AOP 325) describes a linear pathway by which excessive reactive oxygen species (ROS) can lead to decreased organismal growth through oxidative DNA damage and cell injury/death. The pathway is one branch of the broader ROS-growth AOP network and represents a DNA damage- and cytotoxicity-driven route from a conserved early oxidative perturbation to an adverse outcome of regulatory relevance. In this AOP, increased ROS (Event 1115) is treated operationally as the earliest common measurable initiating perturbation shared by diverse stressors that increase intracellular oxidant burden. Increased ROS leads to oxidative stress (Event 1392), which promotes oxidative DNA damage (Event 1634). When oxidative DNA lesions are not repaired correctly or efficiently, inadequate DNA repair (Event 155) and accumulation of DNA strand breaks (Event 1635) can occur. Severe or persistent DNA strand breaks activate DNA damage response pathways and can lead to increased cell injury/death (Event 55). At higher levels of biological organization, excessive cell loss reduces tissue growth capacity and contributes to decreased growth (Event 1521).
The AOP reuses established AOP-Wiki content and is associated with several existing AOPs. The oxidative DNA damage module is closely aligned with AOP 296, which describes oxidative DNA damage leading to mutations and chromosomal aberrations (OECD, 2023). The upstream radiation/ROS context is informed by AOP 478, which includes ROS-mediated DNA damage following energy deposition. The cell injury/death event is a broadly reused KE in AOPs 12, 13, 17, 38, and 48, which collectively demonstrate that cell injury/death is a modular downstream consequence of diverse molecular insults. The adverse outcome of decreased growth is shared with AOP 263, an OECD-endorsed AOP describing growth inhibition via reduced cell proliferation following energetic impairment (OECD, 2022).
Biological plausibility is high for most KERs in the pathway because ROS-mediated oxidative stress, oxidative DNA damage, DNA repair failure, DNA strand break formation, DNA damage response activation, and cell death are well-established and highly conserved biological processes (Cooke et al., 2003; Cuddihy and O'Connell, 2003; Sies et al., 2017). Empirical support is strongest for the early oxidative stress and DNA damage KERs and moderate to high for the downstream progression from DNA strand breaks to cell injury/death and growth impairment. This AOP is relevant to environmental and human health risk assessment, particularly for stressors such as hydrogen peroxide, paraquat, metals, ionizing radiation, ultraviolet radiation, and silver-based materials that can increase ROS and DNA damage.
Acknowledgement
This project was funded by the Research Council of Norway (RCN), grant no. RCN-315929 “EXPECT: In silico and experimental screening platform for characterizing environmental impact of industry development in the Arctic” (https://www.niva.no/en/projects/expect), the European Partnership for the Assessment of Risks from Chemicals (PARC) through European Union’s Horizon Europe research and innovation programme (Grant Agreement No 101057014, and supported by the NIVA Computational Toxicology Program, NCTP (https://www.niva.no/en/featured-pages/nctp, grant. No. RCN-342628).
AI disclosure
Artificial intelligence (AI) tools were used to support literature prioritization, review and AOP-Wiki page preparation in this work. AOP-helpFinder was used for automated literature mining, and ChatGPT (OpenAI) was used as an auxiliary tool for title and abstract screening, extraction of study metadata, and identification of potential weight-of-evidence indicators. AI-assisted outputs were used only to organize and prioritize information and were verified against the original sources by the authors before inclusion. Additional AI assistance was used for formatting, copy-editing, citation cross-checking, and harmonization of the AOP-Wiki pages. All scientific interpretations, weight-of-evidence judgments, final wording, and conclusions were determined and approved by the authors, who take full responsibility for the content and integrity of the work.

Events in order:
1. Molecular initiating event: Increase, Reactive oxygen species [cellular level]
2. Key event: Increase, Oxidative Stress [molecular level]
3. Key event: Increase, Oxidative DNA damage [molecular level]
4. Key event: Inadequate DNA repair [cellular level]
5. Key event: Increase, DNA strand breaks [molecular level]
6. Key event: Increase, Cell injury/death [cellular level]
7. Adverse outcome: Decrease, Growth [individual level]

Causal links:
- Increase, Reactive oxygen species -> Increase, Oxidative Stress (adjacent, evidence high, quantitative understanding moderate)
- Increase, Oxidative Stress -> Increase, Oxidative DNA damage (adjacent, evidence high, quantitative understanding moderate)
- Increase, Oxidative DNA damage -> Inadequate DNA repair (adjacent, evidence high, quantitative understanding low)
- Inadequate DNA repair -> Increase, DNA strand breaks (adjacent, evidence high, quantitative understanding moderate)
- Increase, DNA strand breaks -> Increase, Cell injury/death (adjacent, evidence high, quantitative understanding moderate)
- Increase, Cell injury/death -> Decrease, Growth (adjacent, evidence high, quantitative understanding moderate)

Prototypical stressors: Heavy metals (cadmium, lead, copper, iron, nickel); Hydrogen peroxide (CAS 7722-84-1); Paraquat (CAS 4685-14-7); Ionizing Radiation; Ultraviolet B radiation; Silver (CAS 7440-22-4); Silver nanoparticles

Taxa (evidence): fish (high), green algae (high), crustaceans (moderate), mammals (high), humans (high)
Life stages: All life stages (moderate)
Sex: Unspecific (high)

Background:
ROS are continuously formed during aerobic metabolism and are also generated in response to environmental stressors. At controlled levels, ROS participate in redox signaling, whereas excessive ROS can disturb redox homeostasis and initiate oxidative damage to cellular macromolecules (Schieber and Chandel, 2014; Sies et al., 2017). DNA is a major target of oxidative attack. Oxidative DNA lesions such as 8-oxo-2'-deoxyguanosine and other oxidized bases can arise endogenously or following toxic insult, and these lesions may contribute to mutation, strand break formation, activation of DNA damage responses, and cell death if they are not repaired correctly or efficiently (Cooke et al., 2003; OECD, 2023).
AOP 325 was developed to represent the cell injury/death-driven linear route within the broader ROS-growth AOP network. The route was selected because oxidative DNA damage is a well-established consequence of oxidative stress and because downstream events such as inadequate DNA repair, DNA strand breaks, and cell injury/death provide a mechanistically coherent bridge between molecular damage and decreased organismal growth. This pathway complements AOP 324, which emphasizes cell cycle disruption and reduced cell proliferation as the downstream route from DNA damage to growth impairment. AOP 325 instead captures the alternative but biologically connected route in which unrepaired or severe DNA damage contributes to cell loss, thereby reducing growth capacity at the organ or organism level.
A key design principle was reuse of existing AOP-Wiki content. AOP 296 provides the most direct precedent for the oxidative DNA damage portion of the pathway because it treats oxidative DNA damage as an initiating event that can overwhelm repair processes and lead to strand breaks, mutation, and chromosomal aberrations (OECD, 2023). AOP 478 provides an associated radiation-relevant context in which energy deposition can generate ROS and induce DNA damage. AOP 17 includes oxidative stress and cell injury/death in a neurotoxicity context, and AOPs 12, 13, and 48 use cell injury/death as a key event in neurodevelopmental or neurodegenerative pathways. AOP 38 includes cell injury/death as an early key event following protein alkylation in liver fibrosis, demonstrating the modularity of this event beyond nervous system contexts. AOP 263 provides the shared adverse outcome of decreased growth and supports the regulatory relevance and broad taxonomic applicability of growth impairment as an apical endpoint (OECD, 2022).

Development strategy:
Development of AOP 325 followed the principles described in OECD AOP guidance, including modular description of KEs and KERs, evidence evaluation using biological plausibility, empirical support, essentiality, and quantitative understanding, and clear description of the biological domain of applicability (OECD, 2018; OECD, 2021). Existing AOP-Wiki entries and OECD-endorsed AOPs were reviewed to identify reusable KEs, KERs, and evidence summaries. This reuse strategy was important because the pathway is not intended to redefine established biology; rather, it links reusable oxidative stress, DNA damage, cell injury/death, and growth endpoints into a focused linear route suitable for incorporation into the ROS-growth AOP network.
The evidence base was assembled through a structured AI-human hybrid workflow. First, event-specific search terms were developed for each KE, including KE names, synonyms, endpoint terms, assay terms, taxa, and species. These terms were used in AOP-helpFinder to search PubMed for co-occurrence of KE-related concepts and to generate an initial evidence pool containing PMIDs, titles, abstracts, and matched KE terms (Carvaillo et al., 2019; Jornod et al., 2022). The AOP-helpFinder output was exported and subjected to overlap analysis to remove redundant hits and to filter literature that was clearly unrelated to the biological scope of the AOP.
In the second phase, a ChatGPT (GPT-4, OpenAI, San Francisco, CA, USA) was used as an auxiliary screening tool for title and abstract pre-screening. The large language model (LLM)-assisted step extracted study metadata such as stressor, species, biological system, dose or concentration, and exposure duration; identified the type of evidence represented by each study, including biological plausibility, empirical support, and essentiality; and flagged potential weight-of-evidence indicators such as dose-response concordance, temporal concordance, incidence concordance, and intervention or rescue evidence. The LLM output was used only to prioritize and organize the literature. It did not replace expert judgment.
High-relevance records were retrieved for full-text review, whereas medium-relevance records were reserved as supporting evidence and low-relevance records were documented as excluded or low-priority. A second LLM-assisted full-text step was used to organize information from retrieved papers, but all LLM outputs were checked manually against the original article text. In the final phase, domain experts curated the evidence, populated KER evidence tables, assigned weight-of-evidence confidence levels, and identified uncertainties, inconsistencies, and evidence gaps. This workflow combined the efficiency of text-mining and AI-assisted screening with manual expert review, thereby improving transparency while preserving expert control over interpretation and final evidence evaluation.
Targeted literature searches were also performed to fill specific gaps. Searches focused on combinations of terms for reactive oxygen species, oxidative stress, oxidative DNA damage, DNA repair, DNA strand breaks, DNA damage response, cell injury, cell death, apoptosis, cytotoxicity, growth inhibition, paraquat, hydrogen peroxide, silver, ionizing radiation, ultraviolet radiation, fish embryos, algae, copepods, mollusks, and AOP. Studies were prioritized when they measured two or more KEs in the same biological system, reported exposure time and dose or concentration, or provided information relevant to dose-response, temporal, or incidence concordance. Mechanistic reviews and OECD reports were used to support biological plausibility, whereas primary experimental studies were used to support empirical concordance wherever possible (Cooke et al., 2003; Cuddihy and O'Connell, 2003; Qian et al., 2009; Hlavová et al., 2011; Han et al., 2014; Won and Lee, 2014; Quevedo et al., 2021; OECD, 2023).

Regulatory relevance (Decrease, Growth):
Growth is a regulatory relevant chronic toxicity endpoint for almost all organisms. Multiple OECD test guidelines have included growth either as a main endpoint of concern, or as an additional endpoint to be considered in the toxicity assessments. Relevant test guidelines include, but not only limited to:
-Test No. 201: Freshwater Alga and Cyanobacteria, Growth Inhibition Test
-Test No. 208: Terrestrial Plant Test: Seedling Emergence and Seedling Growth Test
-Test No. 211: Daphnia magna Reproduction Test
-Test No. 212: Fish, Short-term Toxicity Test on Embryo and Sac-Fry Stages
-Test No. 215: Fish, Juvenile Growth Test
-Test No. 221: Lemna sp. Growth Inhibition Test
-Test No. 228: Determination of Developmental Toxicity to Dipteran Dung Flies (Scathophaga stercoraria L. (Scathophagidae), Musca autumnalis De Geer (Muscidae))
-Test No. 241: The Larval Amphibian Growth and Development Assay (LAGDA)
-Test No. 407: Repeated Dose 28-day Oral Toxicity Study in Rodents
-Test No. 408: Repeated Dose 90-Day Oral Toxicity Study in Rodents
-Test No. 416: Two-Generation Reproduction Toxicity
-Test No. 422: Combined Repeated Dose Toxicity Study with the Reproduction/Developmental Toxicity Screening Test
-Test No. 443: Extended One-Generation Reproductive Toxicity Study
-Test No. 453: Combined Chronic Toxicity/Carcinogenicity Studies

Overall assessment:
The overall weight of evidence supporting AOP 325 is considered moderate. Biological plausibility is high for all six KERs in the pathway. The mechanistic connections between ROS accumulation, oxidative stress, oxidative DNA damage, inadequate DNA repair, DNA strand break formation, activation of DNA damage response pathways, and increased cell injury/death are well established, and the final link from cell injury/death to decreased growth is biologically coherent and supported by the wide reuse of Event 55 (Increase, Cell injury/death) as a modular KE in AOPs 12, 13, 17, 38, and 48 (AOP-Wiki, 2026a-e). Empirical support is high for the upstream ROS-to-oxidative-stress and oxidative-stressàDNA-damage relationships, moderate to high for the DNA strand breakàcell death transition, and moderate for the cell deathàgrowth relationship, where direct co-measurement of cell injury/death and organismal growth in the same study is less common. Essentiality of the KEs is rated moderate for most events, reflecting that upstream perturbation consistently reduces downstream damage outcomes but that alternative pathways can contribute independently to both cell death and growth inhibition. Quantitative understanding is low to moderate across most KERs, particularly for the threshold-dependent relationship between DNA strand breaks and cell death and for the translation of cell death to organismal growth impairment. The main uncertainties are the conditional nature of the DNA strand break-to-cell death relationship (which depends strongly on repair capacity, cell type, p53 status, and exposure severity), the possibility that growth impairment arises from reduced proliferation as much as from overt cell loss, and the multifactorial character of growth as an apical endpoint. AOP 325 is currently most suitable for qualitative use in mechanistic interpretation of cytotoxic growth impairment, hazard identification, and support for integrated testing and assessment strategies (OECD, 2018; Becker et al., 2015).

Domain of applicability:
The biological domain of applicability is broad and includes aerobic eukaryotic organisms with conserved redox homeostasis, DNA repair, DNA damage response, and cell death pathways. The most directly supported taxa include algae, aquatic invertebrates, fish, mollusks, mammalian embryos, and cultured mammalian or human cells. The pathway is particularly relevant to stressors that induce ROS, oxidative DNA damage, or DNA strand breaks, and to life stages or tissues in which excessive cell loss can affect growth. Environmental factors such as temperature, oxygen availability, nutritional status, and background antioxidant capacity can modulate pathway progression and should be considered when applying the AOP to specific regulatory contexts.

Essentiality of the key events:
Essentiality was assessed with respect to whether modulation or prevention of an upstream KE is expected to alter the occurrence or magnitude of downstream KEs and the AO. For this AOP, direct essentiality evidence is strongest for oxidative stress and DNA damage response processes where antioxidant or DNA repair modulation changes downstream damage outcomes. Essentiality is more difficult to establish for the organism-level growth endpoint because growth is multifactorial and may be influenced by energy allocation, endocrine regulation, nutrition, and environmental conditions in addition to cell injury/death.
Key event | Essentiality | Rationale | Experimental manipulation evidence (KE knock-out / inhibition / rescue) | Uncertainties
Event 1115: Reactive oxygen species, increased | Moderate | ROS are causally linked to oxidative stress because oxidative stress occurs when oxidant formation exceeds antioxidant capacity. Antioxidant and radical-scavenging interventions can reduce oxidative stress and downstream oxidative damage in many systems, supporting the importance of ROS as an upstream driver (Schieber and Chandel, 2014; Sies et al., 2017). | Indirect (stop/attenuation): antioxidant and ROS-scavenger pre-treatment reduces oxidative stress and downstream damage across oxidative-stress models (Schieber and Chandel, 2014; Sies et al., 2017). No selective single-source ROS knock-out is available. | ROS can also function in physiological signaling at low levels; oxidative stress can be sustained by altered antioxidant capacity even when a specific ROS source is removed.
Event 1392: Oxidative stress, increased | Moderate to high | Oxidative stress is a necessary intermediate between excess ROS and oxidative DNA damage in this pathway. Antioxidant interventions and ROS scavenging commonly reduce oxidative DNA lesions and downstream damage, supporting causality, although oxidative DNA damage may also arise from other sources of radical generation or direct DNA-reactive stressors (Cooke et al., 2003; Sies et al., 2017; OECD, 2023). | Indirect: modulation of antioxidant capacity alters progression to oxidative macromolecular damage; oxidative stress is the curated hub KE in endorsed AOP 478 (AOP-Wiki, 2026a; Carrothers et al., 2025). |
Event 1634: Oxidative DNA damage, increased | High | Oxidative DNA lesions are the defining molecular damage state upstream of inadequate repair and strand break formation. AOP 296 identifies oxidative DNA damage as the initiating event for downstream genomic damage, and evidence from ROS- and radiation-related studies supports the role of oxidative DNA damage in triggering repair responses and strand breaks (Cooke et al., 2003; Han et al., 2014; OECD, 2023). | Indirect: ROS-scavenger and DNA-repair-modulation studies referenced in endorsed AOP 296 alter oxidative DNA lesion burden (AOP-Wiki, 2026b; OECD, 2023; Cooke et al., 2003). |
Event 155: Inadequate DNA repair, increased | Moderate | The persistence or incorrect repair of oxidative DNA lesions is essential for accumulation of strand breaks and permanent genomic damage. However, inadequate repair is often inferred from repair gene responses, repair kinetics, or unresolved lesions rather than directly manipulated in the same studies, leading to a moderate confidence call (Hlavová et al., 2011; Quevedo et al., 2021; OECD, 2023). | Indirect: repair-capacity modulation changes strand-break persistence; included as a KE in endorsed AOP 296 (AOP-Wiki, 2026b; OECD, 2023). |
Event 1635: DNA strand breaks, increased | Moderate to high | DNA strand breaks are a critical downstream manifestation of unresolved or severe DNA damage and can activate DNA damage response pathways and cell death. Comet assay evidence, gamma radiation studies, and silver exposure studies show strand breaks in contexts where oxidative stress or oxidative DNA damage is present (Mitchelmore and Chipman, 1998; Han et al., 2014; Quevedo et al., 2021). | Indirect: strand-break burden tracks with checkpoint activation; shared with endorsed AOPs 296 and 478 (AOP-Wiki, 2026a, 2026b; OECD, 2023). |
Event 55: Cell injury/death, increased | Moderate | Cell injury/death is a proximate cellular-level driver of reduced viable cell mass and impaired growth. The event is reused across several AOPs and can be caused by diverse upstream stressors. Its essentiality for growth impairment is supported by indirect evidence linking cytotoxicity or histological injury with growth or developmental impairment, but growth can also be affected by reduced proliferation or energy limitation without overt cell death (Abbott et al., 1995; Melo et al., 2015; OECD, 2022). | Indirect: ATP restoration/maintenance reduces injury in some systems, indicating energy-status dependence (Leist et al., 1997; Nicotera et al., 1998); widely reused modular KE (AOPs 12, 13, 17, 38, 48). |
Event 1521: Growth, decreased (AO) | Not applicable (AO) | As the adverse outcome, essentiality is assessed for upstream KEs; AOP 263 provides precedent for decreased growth as an AO downstream of these modules (OECD, 2022; Song and Villeneuve, 2021). | As the adverse outcome, essentiality is assessed for upstream KEs; AOP 263 provides precedent for decreased growth as an AO downstream of these modules (OECD, 2022; Song and Villeneuve, 2021). | Growth is an integrative apical endpoint and can arise through multiple independent or interacting mechanisms.

Weight of evidence:
Biological plausibility of KERs
KER | Biological plausibility | Rationale
2009: ROS increase -> oxidative stress | High | Oxidative stress is defined by disruption of the balance between oxidants and antioxidant defenses. Excess ROS therefore provides a direct mechanistic basis for oxidative stress when detoxification capacity is exceeded (Schieber and Chandel, 2014; Sies et al., 2017).
2810: oxidative stress -> oxidative DNA damage | High | ROS and related oxidants react with DNA bases and the sugar-phosphate backbone, producing oxidized bases such as 8-oxo-2'-deoxyguanosine and other lesions. This relationship is extensively documented and is central to AOP 296 (Cooke et al., 2003; OECD, 2023).
1909: oxidative DNA damage -> inadequate DNA repair | High | Basal DNA repair systems can remove many oxidative lesions, but excessive, complex, clustered, or persistent oxidative lesions can overwhelm or exceed repair capacity, leading to inadequate repair. This relationship is a core component of AOP 296 (OECD, 2023).
1910: inadequate DNA repair -> DNA strand breaks | High | Unresolved oxidative lesions and repair intermediates can be converted into single- or double-strand breaks, particularly during replication or incomplete repair. The mechanistic relationship is well established in DNA damage biology (Cooke et al., 2003; O'Connell et al., 2000; OECD, 2023).
3797: DNA strand breaks -> cell injury/death | High | Severe or persistent DNA strand breaks activate DNA damage response pathways, including ATM/ATR, p53-dependent checkpoints, and apoptosis or other cell death pathways when damage cannot be resolved (Cuddihy and O'Connell, 2003; Roos and Kaina, 2006).
2767: cell injury/death -> decreased growth | High | Growth requires maintenance and accumulation of viable cells. Increased cell injury/death reduces viable cell number, tissue integrity, and developmental capacity, providing a direct biological basis for decreased growth (Conlon and Raff, 1999; Leist et al., 1997).
Empirical support for KERs
KER | Empirical support | Rationale
2009: ROS increase -> oxidative stress | High | Multiple stressors produce concordant increases in ROS and oxidative stress biomarkers. Paraquat exposure in Chlorella vulgaris increased ROS and induced antioxidant enzymes at similar concentrations, supporting dose concordance for the early pathway (Qian et al., 2009). Additional evidence from metals, radiation, and inflammatory stressors supports this relationship across taxa (Sies et al., 2017).
2810: oxidative stress -> oxidative DNA damage | Moderate-High | Oxidative stress is associated with oxidative DNA damage across stressor classes. Gamma radiation induced oxidative stress and DNA damage in the copepod Tigriopus japonicus, and silver or silver nanoparticle exposure induced DNA damage responses in embryonic zebrafish cells (Han et al., 2014; Quevedo et al., 2021). The broad support summarized in AOP 296 further strengthens this KER (OECD, 2023).
1909: oxidative DNA damage -> inadequate DNA repair | Moderate | Evidence is strongest mechanistically and through DNA repair response measurements rather than frequent direct measurement of repair inadequacy. Silver exposure in embryonic zebrafish cells triggered repair mechanisms, and AOP 296 summarizes the role of repair capacity in determining whether oxidative lesions progress to strand breaks or permanent damage (Quevedo et al., 2021; OECD, 2023).
1910: inadequate DNA repair -> DNA strand breaks | Moderate-High | Comet assay and DNA damage studies show accumulation of strand breaks following genotoxic or oxidative stressors. Hlavová et al. (2011) reported DNA damage responses in algae after genotoxic exposure, and Quevedo et al. (2021) documented DNA damage and repair responses in embryonic zebrafish cells exposed to silver materials. AOP 296 provides additional evidence for this relationship (OECD, 2023).
3797: DNA strand breaks -> cell injury/death | Moderate | Several studies report DNA damage and cytotoxicity in the same or related systems, including H2O2-exposed mussel cells and silver-exposed embryonic zebrafish cells (Mitchelmore and Chipman, 1998; Quevedo et al., 2021). However, DNA strand breaks do not always progress to cell death if damage is repaired, so empirical support is moderate rather than uniformly high.
2767: cell injury/death -> decreased growth | Moderate | Cell death and injury are associated with growth impairment in embryo and aquatic organism studies. Methanol-exposed mouse and rat embryos showed increased cell death and growth reduction, rotenone-exposed fish showed histological injury and developmental delay, and gamma radiation studies in copepods linked oxidative stress/DNA damage with impaired growth or development (Abbott et al., 1995; Melo et al., 2015; Han et al., 2014; Won and Lee, 2014).
Inconsistencies and uncertainties
The main uncertainty is that oxidative DNA damage does not inevitably lead to cell injury/death. Cells may repair damage efficiently, arrest the cell cycle transiently, or tolerate low levels of lesions without irreversible injury. Conversely, cell death can be induced by many mechanisms independent of oxidative DNA damage, including mitochondrial dysfunction, protein damage, excitotoxicity, or direct cytotoxicity. Growth is also influenced by multiple physiological processes, so the quantitative contribution of cell injury/death to growth impairment is likely to vary by species, life stage, tissue, stressor, exposure duration, and environmental context.

Known modulating factors:
Modulating factor | Influence or outcome | KERs involved
Antioxidant capacity | Higher antioxidant capacity can reduce oxidative stress and oxidative DNA damage; low antioxidant capacity increases susceptibility. | 2009, 2810
DNA repair capacity | Efficient base excision repair and strand break repair reduce progression from oxidative DNA lesions to strand breaks and cell death. | 1909, 1910, 3797
Cell cycle status and proliferation rate | Rapidly dividing cells may convert unrepaired lesions into strand breaks during replication and may be more vulnerable to DNA damage-induced death. | 1910, 3797, 2767
Dose and exposure duration | Low or transient ROS/DNA damage may be repaired; high or persistent damage increases likelihood of cell death and growth impairment. | All KERs
Life stage | Embryonic and juvenile stages may be more sensitive because growth and morphogenesis depend on maintenance of viable cell populations. | 3797, 2767
Species and tissue-specific stress response | Differences in antioxidant systems, DNA repair, apoptosis thresholds, and growth dynamics can alter pathway progression. | All KERs

Quantitative considerations:
KER | Quantitative understanding | Rationale
2009: ROS increase -> oxidative stress | Low-Moderate | Dose-response relationships are frequently observed for ROS and oxidative stress biomarkers, but direct ROS measurements are technically challenging and often inferred from probes or antioxidant responses (Sies et al., 2017).
2810: oxidative stress -> oxidative DNA damage | Moderate | Quantitative relationships can be described using biomarkers such as 8-oxo-dG or comet assay endpoints, but relationships vary by assay, tissue, stressor, and repair capacity (Cooke et al., 2003; OECD, 2023).
1909: oxidative DNA damage -> inadequate DNA repair | Low | Repair inadequacy is often inferred rather than directly quantified. Quantitative prediction requires dynamic data on lesion formation, repair kinetics, and persistence.
1910: inadequate DNA repair -> DNA strand breaks | Low-Moderate | Repair kinetics and strand break formation can be modeled in some systems, but generalizable cross-species quantitative relationships are not yet available.
3797: DNA strand breaks -> cell injury/death | Low-Moderate | Threshold-like relationships between severe DNA damage and cell death are known, but thresholds depend on cell type, p53 status, repair capacity, and exposure duration (Cuddihy and O'Connell, 2003; Roos and Kaina, 2006).
2767: cell injury/death -> decreased growth | Low-Moderate | Growth can be quantitatively related to viable cell number in some systems, but organism-level prediction is complicated by compensation, proliferation, energy allocation, and life-stage-specific growth dynamics (Conlon and Raff, 1999; OECD, 2022).
BMD/POD-anchored concordance
The following BMD/POD concordance table provides quantitative anchoring for AOP 325 in line with Handbook section 4C. Algal EC50/LOEC values supply POD magnitudes for the downstream energetic and growth events, and the gamma-Daphnia moPOD ordering (Song et al., 2023) is included as cross-network POD-magnitude context. Values are presented as POD magnitudes, not as a causal re-ordering of KEs.
Key event (functional category) | POD metric | POD value (units as noted) | POD ordering | Source
KE 1771: ATP pool, decreased (Chlamydomonas, paraquat) | EC50 | 0.34 µM | upstream of death | Nestler et al., 2012
KE 55: Cell death (Chlamydomonas, paraquat) | EC50 | ~1.0 µM | downstream of ATP | Nestler et al., 2012
AO 1521: Growth, decreased (Chlamydomonas, paraquat) | EC50 / LOEC | 0.26 µM / 0.1 µM | apical | Jamers and De Coen, 2010
KE 1115: ROS, increased (mROS) | moPOD (multiomics POD) | 0.4 | 1 (most sensitive) | Song et al., 2023

Potential applications:
AOP 325 can support mechanistic interpretation of toxicity data when evidence indicates that a stressor increases ROS or oxidative stress and produces DNA damage, cytotoxicity, and growth impairment. The AOP is particularly useful for evaluating stressors such as radiation, redox-active chemicals, metals, and nanoparticles that may act through oxidative DNA damage. It can also support chemical prioritization and screening by linking early oxidative stress and DNA damage assays to potential effects on growth.
The AOP is relevant to integrated approaches to testing and assessment because many of its KEs can be measured using established assays. ROS can be measured using DCFH-DA, DHE, MitoSOX, or electron spin resonance; oxidative stress can be assessed through antioxidant enzyme activity, GSH/GSSG ratio, or Nrf2/ARE reporter assays; oxidative DNA damage can be assessed using 8-oxo-dG measurements or enzyme-modified comet assays; DNA strand breaks can be assessed using alkaline comet assays or gamma-H2AX staining; and cell injury/death can be measured using viability, LDH release, Annexin V/PI staining, caspase activity, or TUNEL assays. The final AO, decreased growth, is directly relevant to standardized ecotoxicological endpoints measured in algae, aquatic invertebrates, fish, amphibians, and plants.
The AOP also identifies important limitations. Quantitative prediction of growth from upstream DNA damage or cell death remains underdeveloped, and cell injury/death is not the only route by which ROS can impair growth. The AOP should therefore be applied as part of a broader weight-of-evidence evaluation and, where relevant, considered together with other ROS-growth AOPs that describe cell cycle disruption, reduced proliferation, mitochondrial dysfunction, lipid peroxidation, and protein oxidation pathways.

References:
Abbott, B. D., Harris, M. W., & Birnbaum, L. S. (1995). Cell death in rat and mouse embryos exposed to methanol in whole embryo culture: Evaluation of the role of the p53 tumor suppressor gene. Teratogenesis, Carcinogenesis, and Mutagenesis, 15, 147-169.
AOP-Wiki. (2026a). AOP 12: Chronic binding of antagonist to N-methyl-D-aspartate receptors during brain development induces impairment of learning and memory abilities. AOP-Wiki. Accessed 14 May 2026.
AOP-Wiki. (2026b). AOP 13: Chronic binding of antagonist to N-methyl-D-aspartate receptors during brain development leading to impairment of learning and memory. AOP-Wiki. Accessed 14 May 2026.
AOP-Wiki. (2026c). AOP 17: Binding of electrophilic chemicals to SH-/selenoproteins involved in protection against oxidative stress leading to impairment of learning and memory. AOP-Wiki. Accessed 14 May 2026.
AOP-Wiki. (2026d). AOP 38: Protein alkylation leading to liver fibrosis. AOP-Wiki. Accessed 14 May 2026.
AOP-Wiki. (2026e). AOP 48: Binding of agonists to ionotropic glutamate receptors in adult brain causes excitotoxicity that mediates neuronal cell death, contributing to learning and memory impairment. AOP-Wiki. Accessed 14 May 2026.
AOP-Wiki. (2026f). AOP 478: Deposition of energy leading to occurrence of cataracts. AOP-Wiki. Accessed 14 May 2026.
Carvaillo, J.-C., Barouki, R., Coumoul, X., & Audouze, K. (2019). Linking bisphenol S to adverse outcome pathways using a combined text mining and systems biology approach. Environmental Health Perspectives, 127(4), 047005. https://doi.org/10.1289/EHP4200
Conlon, I., & Raff, M. (1999). Size control in animal development. Cell, 96(2), 235-244. https://doi.org/10.1016/S0092-8674(00)80563-2
Cooke, M. S., Evans, M. D., Dizdaroglu, M., & Lunec, J. (2003). Oxidative DNA damage: Mechanisms, mutation, and disease. FASEB Journal, 17(10), 1195-1214. https://doi.org/10.1096/fj.02-0752rev
Cuddihy, A. R., & O'Connell, M. J. (2003). Cell-cycle responses to DNA damage in G2. International Review of Cytology, 222, 99-140. https://doi.org/10.1016/S0074-7696(02)22013-6
Han, J., Won, E.-J., Lee, B.-Y., Hwang, U.-K., Kim, I.-C., Yim, J. H., Leung, K. M. Y., Lee, Y. S., & Lee, J.-S. (2014). Gamma rays induce DNA damage and oxidative stress associated with impaired growth and reproduction in the copepod Tigriopus japonicus. Aquatic Toxicology, 152, 264-272. https://doi.org/10.1016/j.aquatox.2014.04.005
Hlavová, M., Čížková, M., Vítová, M., Bišová, K., & Zachleder, V. (2011). DNA damage during G2 phase does not affect cell cycle progression of the green alga Scenedesmus quadricauda. PLoS ONE, 6(5), e19626. https://doi.org/10.1371/journal.pone.0019626
Jornod, F., Jaylet, T., Blaha, L., Sarigiannis, D., Tamisier, L., & Audouze, K. (2022). AOP-helpFinder webserver: A tool for comprehensive analysis of the literature to support adverse outcome pathways development. Bioinformatics, 38(4), 1173-1175. https://doi.org/10.1093/bioinformatics/btab750
Leist, M., Single, B., Castoldi, A. F., Kuhnle, S., & Nicotera, P. (1997). Intracellular adenosine triphosphate concentration: A switch in the decision between apoptosis and necrosis. Journal of Experimental Medicine, 185(8), 1481-1486. https://doi.org/10.1084/jem.185.8.1481
Melo, K. M., Oliveira, R., Grisolia, C. K., Domingues, I., Pieczarka, J. C., de Souza Filho, J., & Nagamachi, C. Y. (2015). Short-term exposure to low doses of rotenone induces developmental, biochemical, behavioral, and histological changes in fish. Environmental Science and Pollution Research, 22(18), 13926-13938. https://doi.org/10.1007/s11356-015-4626-0
Mitchelmore, C. L., & Chipman, J. K. (1998). DNA strand breakage in aquatic organisms and the potential value of the comet assay in environmental monitoring. Mutation Research/Fundamental and Molecular Mechanisms of Mutagenesis, 399(2), 135-147. https://doi.org/10.1016/S0027-5107(97)00252-2
Nicotera, P., Leist, M., & Ferrando-May, E. (1998). Intracellular ATP, a switch in the decision between apoptosis and necrosis. Toxicology Letters, 102-103, 139-142. https://doi.org/10.1016/S0378-4274(98)00298-7
O'Connell, M. J., Walworth, N. C., & Carr, A. M. (2000). The G2-phase DNA-damage checkpoint. Trends in Cell Biology, 10(7), 296-303. https://doi.org/10.1016/S0962-8924(00)01773-6
OECD. (2018). Users' Handbook Supplement to the Guidance Document for Developing and Assessing Adverse Outcome Pathways. OECD Series on Adverse Outcome Pathways No. 1. OECD Publishing, Paris.
OECD. (2021). Guidance Document for the Scientific Review of Adverse Outcome Pathways. OECD Series on Testing and Assessment No. 344. OECD Publishing, Paris.
OECD. (2022). Uncoupling of Oxidative Phosphorylation Leading to Growth Inhibition via Decreased Cell Proliferation. OECD Series on Adverse Outcome Pathways No. 28. OECD Publishing, Paris.
OECD. (2023). Oxidative DNA damage leading to chromosomal aberrations and mutations. OECD Series on Adverse Outcome Pathways, No. 29. OECD Publishing, Paris. https://doi.org/10.1787/399d2c34-en
Qian, H., Chen, W., Sun, L., Jin, Y., Liu, W., & Fu, Z. (2009). Inhibitory effects of paraquat on photosynthesis and the response to oxidative stress in Chlorella vulgaris. Ecotoxicology, 18(5), 537-543. https://doi.org/10.1007/s10646-009-0311-8
Quevedo, A. C., Lynch, I., & Valsami-Jones, E. (2021). Cellular repair mechanisms triggered by exposure to silver nanoparticles and ionic silver in embryonic zebrafish cells. Environmental Science: Nano, 8(9), 2507-2522. https://doi.org/10.1039/D1EN00422K
Roos, W. P., & Kaina, B. (2006). DNA damage-induced cell death by apoptosis. Trends in Molecular Medicine, 12(9), 440-450. https://doi.org/10.1016/j.molmed.2006.07.007
Schieber, M., & Chandel, N. S. (2014). ROS function in redox signaling and oxidative stress. Current Biology, 24(10), R453-R462. https://doi.org/10.1016/j.cub.2014.03.034
Sies, H., Berndt, C., & Jones, D. P. (2017). Oxidative stress. Annual Review of Biochemistry, 86, 715-748. https://doi.org/10.1146/annurev-biochem-061516-045037
Won, E.-J., & Lee, J.-S. (2014). Gamma radiation induces growth retardation, impaired egg production, and oxidative stress in the marine copepod Paracyclopina nana. Aquatic Toxicology, 150, 17-26. https://doi.org/10.1016/j.aquatox.2014.02.010